Caption: Schematic representation of NO/PDE5/PKG pathway in smooth muscle cells.NO released from endothelial cells activates soluble guanylate cyclase that produces cGMP from GTP. cGMP activates PKG that phosphorylates several substrates thus inhibiting smooth muscle contraction and promoting angiogenesis. PDE5 reverses this condition by hydrolizing cGMP to GMP while PDE5i (sildenafil, vardenafil, tadalafil, avanafil) all promote smooth muscle relaxation by inhibiting cGMP accumulation.
Paper: Type 5 phosphodiesterase (PDE5) and the vascular tree: From embryogenesis to aging and disease. Valeriana Cesarini, et al. Mech Ageing Dev. 2020 Sep;190:111311-111311. PMC7333613, F1
Pathway figure: NO/PDE5/PKG pathway in smooth muscle cells.NO released from endothelial cells activates soluble guanylate cyclase that produces cGMP from GTP
